Roflumilast (JAN/USAN/INN)
KEGG drug D05744
Also called: Daliresp (TN); Zoryve (TN)

Properties
Formula: C17H14Cl2F2N2O3
Exact mass: 402.0350
Mol weight: 403.20

Efficacy
Antiasthmatic, Phosphodiesterase IV inhibitor

Diseases
Chronic obstructive pulmonary disease
Plaque psoriasis

Targets
PDE4

Pathways of the targets
cAMP signaling pathway (hsa04024)

Metabolism
Enzyme: CYP3A4, CYP1A2

Class
Metabolizing enzyme substrate
DG01892  CYP1A2 substrate
DG01633  CYP3A/CYP3A4 substrate
DG02913  CYP3A4 substrate

Classification
Anatomical Therapeutic Chemical (ATC) classification > D DERMATOLOGICALS > D05 ANTIPSORIATICS > D05A ANTIPSORIATICS FOR TOPICAL USE > D05AX Other antipsoriatics for topical use > D05AX06 Roflumilast
Anatomical Therapeutic Chemical (ATC) classification > R RESPIRATORY SYSTEM > R03 DRUGS FOR OBSTRUCTIVE AIRWAY DISEASES > R03D OTHER SYSTEMIC DRUGS FOR OBSTRUCTIVE AIRWAY DISEASES > R03DX Other systemic drugs for obstructive airway diseases > R03DX07 Roflumilast
USP drug classification > Respiratory Tract/Pulmonary Agents > Phosphodiesterase Inhibitors, Airways Disease > Roflumilast
Drug groups > Metabolizing enzyme substrate > DG01892  CYP1A2 substrate
Drug groups > Metabolizing enzyme substrate > DG01633  CYP3A/CYP3A4 substrate > DG02913  CYP3A4 substrate
Target-based classification of drugs > Enzymes > Hydrolases (EC3) > Phosphodiesterases > PDE4
New drug approvals in the USA [br08319.html] > New molecular entities and new therapeutic biological products
New drug approvals in Europe [br08329.html] > European public assessment reports (EPAR) authorised medicine
New drug approvals in the USA, Europe and Japan [br08328.html] > Approval dates by FDA, EMA and PMDA
Drug metabolizing enzymes and transporters [br08309.html] > Drug metabolizing enzymes

Comment
ATC code: D05AX06 R03DX07
Product: D05744<US>

Cross-references
CAS: 162401-32-3
PubChem: 47207405
PDB-CCD: ROF[PDBj]
LigandBox: D05744
